Compound: Physalien
KEGG compound C08609
Also called: Zeaxanthin dipalmitate

Properties:
- Formula: C72H116O4
- Exact mass: 1044.8874
- Mol weight: 1045.69

Classification:
- Lipids > PR  Prenol lipids > PR01 Isoprenoids > PR0107 C40 isoprenoids (tetraterpenes)

Cross-references:
- CAS: 144-67-2
- PubChem: 10802
- KNApSAcK: C00003783
- NIKKAJI: J11.410C
